Diethazine hydrochloride
KEGG drug D02603

Properties
Formula: C18H22N2S. HCl
Exact mass: 334.127
Mol weight: 334.9066

Efficacy
Antiparkinsonian, Muscarinic acetylcholine receptor antagonist

Pathways of the targets
Neuroactive ligand-receptor interaction (hsa04080)
Cholinergic synapse (hsa04725)

Classification
Target-based classification of drugs > G Protein-coupled receptors > Rhodopsin family > Acetylcholine (muscarinic) > CHRM

Comment
Chemical structure group: DG01921

Cross-references
CAS: 341-70-8
PubChem: 17396773
LigandBox: D02603
